4-hydroxybenzoate biosynthesis

Organism: Homo sapiens
Source: HumanCyc 17.1

Identifier: PWY-5754-1
Synonyms: p-hydroxybenzoate biosynthesis I (eukaryotes)
Evidence: computational, experimental
References: PMID 11583838

Summary:
Mammals synthesize 4-hydroxybenzoate from L-tyrosine, as shown in the pathway above. This important pathway has received surprisingly little attention, and has not been well characterized. A pathway for the conversion of L-tyrosine to 4-hydroxybenzoate was proposed back in 1960, based on urinary excretion studies on animals administered with various phenolic acids and the incorporation of radiolabeled phenolic acids into ubiquinone by rat liver and yeast. Based on those results, it was suggested that L-tyrosine is converted to 4-hydroxyphenylpyruvate, which is then modified to 4-hydroxyphenyllactate and 4-coumarate. These results were confirmed by additional work performed with rat [PMID 14081946, 14253463, 6369767]. The later part of the pathway, starting with 4-coumarate, has not been studied well in animals. In plants it has been shown that 4-coumarate is converted to 4-hydroxybenzoate either directly (see 4-hydroxybenzoate biosynthesis IV) or via CoA derivatives such as 4-coumaroyl-CoA and 4-hydroxybenzoyl-CoA (see 4-hydroxybenzoate biosynthesis V).

Steps:
1. L-tyrosine + 2-oxoglutarate <=> 4-hydroxyphenylpyruvate + L-glutamate (EC 2.6.1.5; TYROSINE-AMINOTRANSFERASE-RXN)
   enzyme: tyrosine aminotransferase, encoded by TAT; cofactors: pyridoxal 5'-phosphate; evidence: experimental, PMID 6128088, 7999802. Note: Cytosolic tyrosine aminotransferase is specific to liver and catalyzes the conversion of L-tyrosine to p-hydroxyphenylpyruvate in a pyridoxal phosphate-dependent transamination. The enzyme is specific for α-ketoglutarate as amino group acceptor. A deficiency of tyrosine aminotransferase activity causes hereditary tyrosinemia type II, inherited as an autosomal recessive disorder (in [PMID 1973834, 6123525]). The native molecular mass of the human liver enzyme was determined by gel filtration chromatography. The protein showed isoelectric microheterogeneity [PMID 6128088].
   enzyme: Tyrosine aminotransferase, encoded by TAT. Note: The subunit molecular weight was determined by SDS-PAGE for recombinant enzyme expressed in HeLa cells [PMID 7999802].
2. H+ + 4-hydroxyphenylpyruvate + NADH => NAD+ + 3-(4-hydroxyphenyl)lactate (EC 1.1.1.237; HYDROXYPHENYLPYRUVATE-REDUCTASE-RXN)
   no enzyme is linked to this step in the database
3. 3-(4-hydroxyphenyl)lactate => H2O + 4-coumarate (RXN3O-1118)
   no enzyme is linked to this step in the database
4. coenzyme A + 4-coumarate + ATP => diphosphate + 4-coumaroyl-CoA + AMP (EC 6.2.1.12; 4-COUMARATE--COA-LIGASE-RXN)
   no enzyme is linked to this step in the database
5. 4-coumaroyl-CoA + H2O + coenzyme A + NAD+ <=> H+ + acetyl-CoA + NADH + 4-hydroxybenzoyl-CoA (RXN3O-1120)
   no enzyme is linked to this step in the database
6. H2O + 4-hydroxybenzoyl-CoA => H+ + coenzyme A + 4-hydroxybenzoate (EC 3.1.2.23; 3.1.2.23-RXN)
   no enzyme is linked to this step in the database

Genes (1): TAT
